Sterol-4-alpha-carboxylate 3-dehydrogenase, decarboxylating (NSDHL, UniProt Q15738)

Organism: Homo sapiens
EC: 1.1.1.170

Reactions catalysed:
4a-Methylzymosterol-4-carboxylic acid + NADP => 3-Keto-4-methylzymosterol + NADPH + Carbon dioxide
4a-Carboxy-4b-methyl-5a-cholesta-8,24-dien-3b-ol + NADP => 3-Keto-4-methylzymosterol + Carbon dioxide + NADPH
4a-carboxy-5a-cholesta-8,24-dien-3b-ol + NADP => 5α-cholesta-8,24-dien-3-one + NADPH + Carbon dioxide
4α-Carboxy-4β-methyl-5α-cholesta-8-en-3β-ol + NADP => 4α-methyl-5α-cholesta-8-en-3-one + NADPH + Carbon dioxide
4α-Carboxy-5α-cholesta-8-en-3β-ol + NADP => 5α-cholesta-8-en-3-one + NADPH + Hydrogen Ion